6-hydroxy-2-cyclohexen-one-carboxylate (cpd23765) in ModelSEED biochemistry

formula C7H7O4, charge -1, mass 156.0; SMILES O=C([O-])C1(O)C=CCCC1=O; InChIKey WEZWWZKUBQCMBL-UHFFFAOYSA-M

Synonyms: 1-hydroxy-6-oxocyclohex-2-ene-1-carboxylate; 6-hydroxy-2-cyclohexen-one-carboxylic acid; HCC

MetaCyc CPD-13172

Formed in:
- H2O + 2-cyclohexene-1-carboxylic acid, 1-hydroxy-6-oxo-, (2-hydroxyphenyl)methyl ester => H+ + Saligenin + 6-hydroxy-2-cyclohexen-one-carboxylate (rxn22711, EC 3.1.1.1)
- H2O + benzyl-6-hydroxy-2-cyclohexene-on-oyl => H+ + Phenylcarbinol + 6-hydroxy-2-cyclohexen-one-carboxylate (rxn22712, EC 3.1.1.1, 4.2.1.-)
- NADPH + O2 + H+ + Benzoate => NADP + 6-hydroxy-2-cyclohexen-one-carboxylate (rxn22716, EC 1.14.13.-)
- NADPH + 2 O2 + 2 H+ + Benzaldehyde => H2O + NADP + 6-hydroxy-2-cyclohexen-one-carboxylate (rxn22717)
- 2 NADPH + 2 O2 + H+ + Benzaldehyde => H2O + 2 NADP + 6-hydroxy-2-cyclohexen-one-carboxylate (rxn43228)